ATP + L-Serine <=> Diphosphate + (L-Seryl)adenylate
KEGG reaction R12779

Equation:
ATP + L-Serine <=> Diphosphate + (L-Seryl)adenylate

Compounds:
* ATP (C00002, C10H16N5O13P3)
* Diphosphate (C00013, H4P2O7)
* L-Serine (C00065, C3H7NO3)
* (L-Seryl)adenylate (C05820, C13H19N6O9P)

Enzymes:
* L-serine---[L-seryl-carrier protein] ligase (EC 6.2.1.72)

Comment:
* the first step of two-step reaction (see R12781, R12779+R12780)

Cross-references:
* RHEA: 28573
